DNA ligase IV complex
Organism: Homo sapiens
Complex Portal accession: CPX-618
Assembly: Heterotrimer

DNA ligase which catalyses the final ligation step in the non-homologous end-joining DNA repair pathway. Ligates DNA strands to restore the continuity of the chromosome in non-homologous end joining DNA double-strand break repair. Deficiency in any of NHEJ complex subunits gives rise to radiosensitive severe combined immunodeficiency syndromes in human patients.

Properties: The LIG4 region of the complex is composed of two BRCT domains connected by an inter-BRCT linker region, sharing helix-loop-helix motif. XRCC4 protein forms an alpha helix, being kinked within the BRCT linker part of LIG4. This clamp-shaped BRCT region forms interface between these two complex subunits.

Gene Ontology: DNA-directed 5'-3' RNA polymerase activity (GO:0003899); double-strand break repair via nonhomologous end joining (GO:0006303); DNA ligase IV complex (GO:0032807); nucleus (GO:0005634)

Components:
LIG4 (DNA ligase 4, UniProt P49917), 1 copy
XRCC4 (DNA repair protein XRCC4, UniProt Q13426), 2 copies

EC: 6.5.1.1
Reactome: R-HSA-75912
PDB structures: 3II6, 1IK9
ChEMBL targets: CHEMBL4296097
Evidence: physical interaction evidence used in manual assertion (ECO:0000353); intact:EBI-10548246
References: PMID 19332554, PMID 25416956